Regulon: MalR regulon
Species: Bacillus pumilus SAFR-032
Database: RegPrecise 3
Biological process: Malate utilization
Effector: MalK, sensor histidine kinase (malate)
Regulator family: CitB
Regulator locus tag: BPUM_2821
Regulog: MalR - Bacillales
Regulator type: Transcription factor
Regulation mode: activator
Size: 3 genes in 2 operons
Method: comparative genomics reconstruction; positions are relative to the first gene's start codon

Regulated operons:
Operon maeN
  Site: TTATTTTACTT-(9)-TTAATTTAGTT at -96 (score 8.3)
  maeN (BPUM_2827): Malate Na(+) symporter
Operon ywkA-ywkB
  Site: AAATTAAATAA-(10)-AAATTATCTAA at -209 (score 0.5)
  ywkA (BPUM_3348): NAD-dependent malate dehydrogenase (EC 1.1.1.38)
  ywkB (BPUM_3347): Malate permease
